# iron-siderophore transport system permease protein
KEGG ortholog K23186
Symbol: fepD, fagA, cchC, desH

Pathways
  ABC transporters (map02010)

Functional classification
  KEGG Orthology (KO) > Brite Hierarchies > Protein families: signaling and cellular processes > Transporters
  Transporters > ABC transporters, prokaryotic type > Metallic cation, iron-siderophore and vitamin B12 transporters > Iron-siderophore transporter

Genes in model organisms
  Escherichia coli K-12 MG1655: fepD
  Pseudomonas aeruginosa PAO1: fepD

Cross-references
  COG: COG0609
  TC: 3.A.1.14

References
  Shea CM and McIntosh MA. Nucleotide sequence and genetic organization of the ferric enterobactin transport system: homology to other periplasmic binding protein-dependent systems in Escherichia coli. Mol Microbiol 5:1415-28 (1991) PMID:1838574
  Billington SJ et al. Identification and role in virulence of putative iron acquisition genes from Corynebacterium pseudotuberculosis. FEMS Microbiol Lett 208:41-5 (2002) doi:10.1111/j.1574-6968.2002.tb11058.x
  Barona-Gomez F et al. Multiple biosynthetic and uptake systems mediate siderophore-dependent iron acquisition in Streptomyces coelicolor A3(2) and Streptomyces ambofaciens ATCC 23877. Microbiology 152:3355-66 (2006) doi:10.1099/mic.0.29161-0
  Getsin I et al. Comparative genomics of transport proteins in developmental bacteria: Myxococcus xanthus and Streptomyces coelicolor. BMC Microbiol 13:279 (2013) doi:10.1186/1471-2180-13-279
